Pathway: L-asparagine biosynthesis
Organism: Bacillus cereus (strain ATCC 10987 / NRS 248)

Class: Amino-acid biosynthesis

Sub-pathway: L-asparagine from L-aspartate (ammonia route)
Step 1 of 1: Aspartate--ammonia ligase, gene asnA (BCE_1880), UniProt P61397, EC 6.3.1.1
  L-aspartate + NH4(+) + ATP = L-asparagine + AMP + diphosphate + H(+) [RHEA:11372]
  Location: Cytoplasm
  Evidence for the pathway: by sequence model
